RAB11B: innate immunity interactions
Curated in InnateDB. Organism: Homo sapiens.

- RAB11B interacts with Stat3 (physical association). pull down, epithelial cell, embryonic kidney cell line, PMID 24013128